iCW773R: Alanine and Aspartate Metabolism
Organism: Corynebacterium glutamicum ATCC 13032
8 reactions and 7 genes.
The model file names no subsystems; reactions are grouped by the subsystem or pathway that their identifiers have in BiGG, VMH, KEGG or MetaCyc, so a group may be only a fragment of its pathway.

- L-Alanine <=> D-Alanine in the cytosol. alanine racemase (EC 5.1.1.1), encoded by alr.
- D-Alanine + Flavin adenine dinucleotide oxidized + H2O => Flavin adenine dinucleotide reduced + Ammonium + Pyruvate in the cytosol. D-Amino acid dehydrogenase (EC 1.4.99.1), encoded by CGL_RS15005.
- L-Glutamate + Pyruvate <=> 2-Oxoglutarate + L-Alanine in the cytosol. L-alanine transaminase (EC 2.6.1.2), encoded by Cgl2844.
- 2-Oxoglutarate + L-Aspartate <=> L-Glutamate + Oxaloacetate in the cytosol. aspartate transaminase (EC 2.6.1.1), encoded by CGL_RS01280.
- L-Asparagine + H2O => L-Aspartate + Ammonium in the cytosol. L-asparaginase (EC 3.5.1.1), encoded by CGL_RS10635.
- L-Aspartate + ATP + L-Glutamine + H2O => AMP + L-Asparagine + L-Glutamate + H+ + Diphosphate in the cytosol. asparagine synthase (glutamine-hydrolysing) (EC 6.3.5.4), encoded by asnB.
- L-Aspartate + ATP + Ammonium => AMP + L-Asparagine + H+ + Diphosphate in the cytosol. asparagine synthetase (EC 6.3.1.1), encoded by asnB.
- L-Aspartate => Fumarate + Ammonium in the cytosol. L-aspartase (EC 4.3.1.1), encoded by aspA.